WBP11: innate immunity interactions
Curated in InnateDB. Organism: Homo sapiens.

WBP11 physically interacts with NCF1 (physical interaction). gst pull down, B cell, B-lymphocyte cell line, PMID 11375989
WBP11 physically interacts with PIK3R1 (physical interaction). gst pull down, B cell, B-lymphocyte cell line, PMID 11375989
WBP11 physically interacts with SRC (physical interaction). gst pull down, B cell, B-lymphocyte cell line, PMID 11375989